Ncoa3
Organism: Mus musculus
Protein name: Nuclear receptor coactivator 3

Ligands in cell-cell communication lists:
1. Clcf1 (Cardiotrophin-like cytokine factor 1): listed by Yuzwa 2016
2. F2 (Prothrombin): listed by Yuzwa 2016
3. Il25 (Interleukin-25): listed by Yuzwa 2016
4. PF4V1: listed by Yuzwa 2016
5. Ppbp: listed by Yuzwa 2016
6. Ttr (Transthyretin): listed by Yuzwa 2016